Pathway figure: Targeting Bruton’s Tyrosine Kinase in CLL
Paper: Targeting Bruton’s Tyrosine Kinase in CLL. Inhye E. Ahn, et al. Front Immunol. 2021;12:687458. PMC8261291, F1
Candidate Homo sapiens genes, from OCR of the figure and alias matching: BCR, CD79A, LYN, SYK, BLNK, BTK, PLCG2, CD19, MTOR
Candidate Mus musculus genes, from OCR of the figure and alias matching: Bcr, Cd79a, Lyn, Syk, Blnk, Btk, Plcg2, Cd19, Mtor

Caption: B cell receptor signaling pathway. Activated B cell receptor (BCR) signaling is an antigen-dependent process utilizing the canonical nuclear factor-κB (NF-κB) pathway. Antigen binding by surface immunoglobulin initiates BCR signaling, resulting in coupling and autophosphorylation of the CD79A/CD79B heterodimer by Src family kinases. The phosphorylation of the immunoreceptor tyrosine-based activation motifs recruits a cascade of signaling molecules. These include LYN tyrosine kinase (LYN), spleen tyrosine kinase (SYK), Bruton’s tyrosine kinase (BTK), phospholipase Cγ2 (PLCγ2), and protein kinase C (PKC), which lead to activation of NF-κB, phosphatidylinositol 3-kinase (PI3K) and ERK. Tonic BCR is an antigen-independent process that maintains B cell survival through PI3K-AKT-mTOR signaling rather than NF-κB. BLNK, B-cell linker; ERK, extracellular signal-regulated kinase; IgH, immunoglobulin heavy chain; IgL, immunoglobulin light chain; mTOR, mammalian target of rapamycin; P, phosphorylation.
